Reaction: Tryparedoxin (MNXM5967) + Ribonucleoside diphosphate (MNXM735703) = Tryparedoxin disulfide (MNXM5968) + a 2'-deoxyribonucleoside 5'-diphosphate (MNXM732586) + H2O (WATER)
Not balanced or not checked.

The same reaction in each source database:
- KEGG: 2'-Deoxyribonucleoside diphosphate + Tryparedoxin disulfide + H2O <=> Ribonucleoside diphosphate + Tryparedoxin

Names: 2'-deoxyribonucleoside-diphosphate:tryparedoxin-disulfide 2'-oxidoreductase; ribonucleoside-diphosphate reductase
EC numbers: 1.17.4.1 (ribonucleoside-diphosphate reductase)
Source identifiers: KEGG R08363
MetaNetX MNXR150218
